# MukBEF condensin complex
Organism: Escherichia coli K-12
Complex Portal accession: CPX-1090
Assembly: Heterohexamer

Key mediator of chromosome condensation, ensuring chromosomes are efficiently separated during replication and are faithfully segregated into daughter cells. A direct interaction between ParC of Topoisomerase IV (CPX-1104) and MukB leads to a fraction of TopoIV molecules being bound to MukBEF clusters Involved in chromosome condensation and segregation. MukB can stimulate the ability of topoisomerase IV to relax negatively supercoiled DNA.

Properties: MukB consists of globular domains at the N- and C-termini connected by a long antiparallel coiled-coil (∼ 780 residues) folded at a hinge domain in the middle of the molecule. The bipartite N- and C-terminal domains together form an ATP-binding cassette-like ATPase domain (also called a head domain) at the distal end, whereas the hinge domain provides the dimerization interface, resulting in the characteristic V-shaped, two-armed dimeric structure. The two head domains are probably catalytically inactive, unless they engage each other to provide a critical catalytic residue opposing a ATP-binding site.

Gene Ontology: ATPase activity (GO:0016887); ATP binding (GO:0005524); chromosome condensation (GO:0030261); condensin complex (GO:0000796)

Components:
mukB (Chromosome partition protein MukB, UniProt P22523), 2 copies
mukE (Chromosome partition protein MukE, UniProt P22524), 2 copies
mukF (Chromosome partition protein MukF, UniProt P60293), 2 copies

PDB structures: 3euh
Evidence: physical interaction evidence used in manual assertion (ECO:0000353); intact:EBI-7161466
References: PMID 26686641, PMID 24097060